A KEGG ortholog group

Pathways:
mRNA surveillance pathway (map03015)
RNA degradation (map03018)

Functional classification:
KEGG Orthology (KO) > Brite Hierarchies > Protein families: genetic information processing > Messenger RNA biogenesis
Messenger RNA biogenesis > Eukaryotic type > mRNA degradation factors > 3'-5' decay > Exosome cofactors

The ortholog described above: superkiller protein 7
KEGG ortholog K12595
Symbol: SKI7

Genes in model organisms:
Saccharomyces cerevisiae (budding yeast): SKI7

References:
Wang L et al. Domain interactions within the Ski2/3/8 complex and between the Ski complex and Ski7p. RNA 11:1291-302 (2005) doi:10.1261/rna.2060405
Benard L et al. The ski7 antiviral protein is an EF1-alpha homolog that blocks expression of non-Poly(A) mRNA in Saccharomyces cerevisiae. J Virol 73:2893-900 (1999) doi:10.1128/JVI.73.4.2893-2900.1999
